Malonyl-CoA biosynthesis in Bacillus cereus (strain Q1)

Class: Lipid metabolism

Sub-pathway: malonyl-CoA from acetyl-CoA
Step 1 of 1: Acetyl-coenzyme A carboxylase carboxyl transferase subunit alpha, gene accA (BCQ_4404), UniProt B9J0A0, EC 2.1.3.15
  N(6)-carboxybiotinyl-L-lysyl-[protein] + acetyl-CoA = N(6)-biotinyl-L-lysyl-[protein] + malonyl-CoA [RHEA:54728]
  Location: Cytoplasm
  Evidence for the pathway: by sequence model
Step 1 of 1: Acetyl-coenzyme A carboxylase carboxyl transferase subunit beta, gene accD (BCQ_4405), UniProt B9J0A1, EC 2.1.3.15
  N(6)-carboxybiotinyl-L-lysyl-[protein] + acetyl-CoA = N(6)-biotinyl-L-lysyl-[protein] + malonyl-CoA [RHEA:54728]
  Cofactors: Zn(2+)
  Location: Cytoplasm
  Function: Component of the acetyl coenzyme A carboxylase (ACC) complex. Biotin carboxylase (BC) catalyzes the carboxylation of biotin on its carrier protein (BCCP) and then the CO(2) group is transferred by the transcarboxylase to acetyl-CoA to form malonyl-CoA.
  Evidence for the pathway: by sequence model
